A compound

Reactions
(Z)-(2-Aminovinyl)sulfanolate + Oxygen <=> this compound (R13406, EC 1.13.11.95)
this compound + H2O <=> 2-Oxoethane-1-sulfonamide + H2O (R13407, EC 1.13.11.95)

This compound is (Z)-2-Aminoethene-1-sulfonate.
KEGG compound C22977
